Organism: Homo sapiens
Source: UniProt keyword, keyword

Members (24):
- CDC42EP2, CDC42EP3, CDC42EP4, CDC42EP5, CDC42SE1, CDC42SE2, CYFIP1, EPB42, EZR, FBLIM1, FERMT2, FN1, GAS2, ITGA7, LST1, MYH10, MYH14, MYH9, PALM, PARVA, PDPN, SHROOM3, SLC26A5, SPTA1

Category: Cell shape